Source: MiMeDB, the Microbial Metabolites Database

## Reactions (main precursor => main product)
N-Acetyl-D-Glucosamine 6-Phosphate => N-Acetyl-glucosamine 1-phosphate; enzyme: Phosphoacetylglucosamine Mutase; type: aminosugar metabolism, among them Acidaminococcus, Aeromonas caviae, Aeromonas hydrophila, Aeromonas jandaei, Aeromonas media, Aeromonas veronii, Agrobacterium tumefaciens, Akkermansia muciniphila, Anaerococcus hydrogenalis, Anaerococcus prevotii, Aneurinibacillus aneurinilyticus, Atopobium minutum, Atopobium parvulum, Lancefieldella rimae, Bacillus altitudinis, amyloliquefaciens, Bacillus amyloliquefaciens, Bacillus atrophaeus, Bacillus clausii, Bacillus endophyticus, Cytobacillus firmus, Bacillus flexus, Bacillus fordii, Bacillus halodurans, Bacillus infantis, Bacillus licheniformis, Bacillus megaterium, Bacillus mojavensis, Bacillus nealsonii, Bacillus pumilus, Bacillus sonorensis, Bacillus subtilis, Bacillus thermoamylovorans, Bacillus thuringiensis, Bacillus timonensis, Bacillus vallismortis, Phocaeicola plebeius, Bifidobacterium catenulatum, Blautia obeum, Blautia wexlerae, Brachyspira pilosicoli, Brevibacillus agri, Brevibacillus borstelensis, Brevibacillus brevis, Brochothrix thermosphacta, Cedecea davisae, Clostridium lentocellum, Cetobacterium somerae, Citrobacter amalonaticus, Citrobacter freundii, acetobutylicum, beijerinckii, Paraclostridium bifermentans, Clostridium botulinum, Clostridium cadaveris, Clostridium celatum, Ruminiclostridium cellobioparum, Enterocloster citroniae, Hungateiclostridium clariflavum, Enterocloster clostridioformis, Terrisporobacter glycolicus, Hungatella hathewayi, Lacrimispora indolis, Clostridium innocuum, Clostridium methoxybenzovorans, Clostridium paraputrificum, Clostridium perfringens, Clostridium saccharogumia, Clostridium sartagoforme, Paeniclostridium sordellii, Clostridium sporosphaeroides, Clostridium symbiosum, Clostridium tyrobutyricum, Collinsella tanakaei, Coprococcus catus, Cronobacter sakazakii, Dorea formicigenerans, Eggerthia catenaformis, Klebsiella aerogenes, Enterobacter asburiae, Enterobacter cloacae, Enterobacter hormaechei, Enterococcus asini, Enterococcus avium, Enterococcus caccae, Enterococcus casseliflavus, Enterococcus cecorum, Enterococcus dispar, Enterococcus durans, Enterococcus gallinarum, Enterococcus hirae, Enterococcus phoeniculicola, Enterococcus saccharolyticus, Escherichia albertii, Escherichia fergusonii, Atlantibacter hermannii, Escherichia sp. 1_1_43, Eubacterium brachy, Eubacterium cellulosolvens, Faecalitalea cylindroides, Eubacterium eligens ATCC 27750, Eubacterium sulci, Exiguobacterium aurantiacum, Faecalibacterium prausnitzii, Fusobacterium nucleatum, Fusobacterium periodonticum, Geobacillus stearothermophilus, Geobacillus vulcani, Granulicatella adiacens, Granulicatella elegans, Grimontia hollisae, Hafnia alvei, Klebsiella pneumoniae, Kandleria vitulina, Klebsiella michiganensis, Lachnospira multipara, Ligilactobacillus animalis, Lactobacillus gastricus, Lactobacillus mucosae, Limosilactobacillus oris, Lactobacillus vaginalis, Lactococcus garvieae, Lactococcus lactis, Lactococcus raffinolactis, Leptotrichia buccalis, Lysinibacillus fusiformis, Lysinibacillus sphaericus, Megamonas funiformis, Mesorhizobium japonicum, Methylobacterium mesophilicum, Methylobacterium populi, Methylobacterium radiotolerans, Mitsuokella jalaludinii, Morganella morganii, Oceanobacillus picturae, Olsenella uli, Oribacterium sinus, Paenibacillus alvei, Paenibacillus barengoltzii, Paenibacillus daejeonensis, Paenibacillus lactis, Pantoea agglomerans, Paracoccus yeei, Peptostreptococcus anaerobius, Plesiomonas shigelloides, Porphyromonas asaccharolytica, Porphyromonas uenonis, Proteus mirabilis, Proteus penneri, Raoultella planticola, Ruminococcus gauvreauii, Selenomonas ruminantium, Chania multitudinisentens, Serratia liquefaciens, Serratia marcescens, Shigella dysenteriae, Shigella flexneri, Shigella sonnei, Staphylococcus arlettae, Staphylococcus aureus, Staphylococcus capitis; source VMH

Subsystem: 3